Compound: Stylisterol A
KEGG compound C14157

[Properties]
  Formula: C28H46O3
  Exact mass: 430.3447
  Mol weight: 430.663

[Classification]
  Lipids > ST  Sterol lipids > ST01 Sterols > ST0103 Ergosterols and C24-methyl derivatives

[Cross-references]
  PubChem: 7846969
  ChEBI: 34983
  LIPIDMAPS: LMST01031210
  NIKKAJI: J2.131.238J
